Caption: Model for ATP- and GTP-specific developmental pathways during zebrafish embryogenesis. IMP feeds into the ATP and GTP pathways. The ATP pathway facilitates retinoblast proliferation and S-phase exit. The GTP pathway facilitates pigment synthesis: guanine in iridophores, sepiapterin in xanthophores and eumelanin in melanosomes/melanocytes (; ). Iridophore pathways are shaded light gray, xanthophore pathways are shaded yellow and melanophore/RPE pathways are shaded dark gray. Enzymes are in red, except those targeted by morpholinos, which are green.
Paper: Zebrafish mutations in gart and paics identify crucial  roles for de novo purine synthesis in vertebrate pigmentation and ocular  development. Anthony Ng, et al. Development. 2009 Aug 1;136(15):2601-2611. PMC2709066, F11
Pathway figure: Model for ATP- and GTP-specific developmental pathways during zebrafish  embryogenesis
